Text mining of the figure suggests these Homo sapiens genes: BTK, ABCB1, GRIN1, GRIN2A, GRIN2D, GRIN2B, GRIN2C, GRIN3A, GRIN3B, ABCG2

Caption: Proposed signaling pathway in brain capillaries. Based on our data presented here and our previously published data (–, ), we propose that seizure (Sz)-induced release of glutamate signals through the NMDA receptor (NMDAR) which leads to activation of cPLA2. This, in turn, leads to release of AA, which COX-2 converts to PGE2, which in turn leads to increased P-gp and BCRP protein expression and transport activity levels at the blood–brain barrier.
Paper: Cytosolic phospholipase A2 is a key regulator of blood–brain barrier function in epilepsy. Anika M. S. Hartz, et al. FASEB J. 2019 Dec;33(12):14281-14295. PMC6894050, F7
Pathway figure: Proposed signaling pathway in brain capillaries
